# serine carboxypeptidase-like clade IV
KEGG ortholog K16298
Symbol: SCPL-IV
EC: 3.4.16.-

## Functional classification
- KEGG Orthology (KO) > Brite Hierarchies > Protein families: metabolism > Peptidases and inhibitors
- Peptidases and inhibitors > Serine peptidases > Family S10

## Genes in model organisms
- Arabidopsis thaliana (thale cress): SCPL49, scpl48, AT5G22960, scpl47
- Oryza sativa japonica (Japanese rice): cbp3, cbp31

## References
- Shimaoka T et al. Isolation of intact vacuoles and proteomic analysis of tonoplast from suspension-cultured cells of Arabidopsis thaliana. Plant Cell Physiol 45:672-83 (2004) PMID:15215502
